(7Z,10Z,13Z,16Z,19Z)-docosapentaenoyl-CoA + malonyl-CoA + H(+) = (9Z,12Z,15Z,18Z,21Z)-3-oxotetracosapentaenoyl-CoA + CO2 + CoA
Rhea reaction RHEA:36491

Left side:
- (7Z,10Z,13Z,16Z,19Z)-docosapentaenoyl-CoA [(7Z,10Z,13Z,16Z,19Z)-docosapentaenoyl-CoA(4−)]: CHEBI:73870; formula C43H64N7O17P3S, charge -4; SMILES CC/C=C\C/C=C\C/C=C\C/C=C\C/C=C\CCCCCC(=O)SCCNC(=O)CCNC(=O)[C@H](O)C(C)(C)COP(=O)([O-])OP(=O)([O-])OC[C@H]1O[C@@H](n2cnc3c(N)ncnc32)[C@H](O)[C@@H]1OP(=O)([O-])[O-]
- malonyl-CoA [malonyl-CoA(5−)]: CHEBI:57384; formula C24H33N7O19P3S, charge -5; SMILES CC(C)(COP(=O)([O-])OP(=O)([O-])OC[C@H]1O[C@@H](n2cnc3c(N)ncnc32)[C@H](O)[C@@H]1OP(=O)([O-])[O-])[C@@H](O)C(=O)NCCC(=O)NCCSC(=O)CC(=O)[O-]
- H(+) [hydron]: CHEBI:15378; formula H, charge 1; SMILES [H+]
Right side:
- (9Z,12Z,15Z,18Z,21Z)-3-oxotetracosapentaenoyl-CoA [(9Z,12Z,15Z,18Z,21Z)-3-oxotetracosapentaenoyl-CoA(4−)]: CHEBI:73871; formula C45H66N7O18P3S, charge -4; SMILES CC/C=C\C/C=C\C/C=C\C/C=C\C/C=C\CCCCCC(=O)CC(=O)SCCNC(=O)CCNC(=O)[C@H](O)C(C)(C)COP(=O)([O-])OP(=O)([O-])OC[C@H]1O[C@@H](n2cnc3c(N)ncnc32)[C@H](O)[C@@H]1OP(=O)([O-])[O-]
- CO2 [carbon dioxide]: CHEBI:16526; formula CO2, charge 0; SMILES O=C=O
- CoA [coenzyme A(4−)]: CHEBI:57287; formula C21H32N7O16P3S, charge -4; SMILES CC(C)(COP(=O)([O-])OP(=O)([O-])OC[C@H]1O[C@@H](n2cnc3c(N)ncnc32)[C@H](O)[C@@H]1OP(=O)([O-])[O-])[C@@H](O)C(=O)NCCC(=O)NCCS
Reaction SMILES (left to right): CC/C=C\C/C=C\C/C=C\C/C=C\C/C=C\CCCCCC(=O)SCCNC(=O)CCNC(=O)[C@H](O)C(C)(C)COP(=O)([O-])OP(=O)([O-])OC[C@H]1O[C@@H](N2C=NC3=C2N=CN=C3N)[C@H](O)[C@@H]1OP(=O)([O-])[O-].CC(C)(COP(=O)([O-])OP(=O)([O-])OC[C@H]1O[C@@H](N2C=NC3=C2N=CN=C3N)[C@H](O)[C@@H]1OP(=O)([O-])[O-])[C@@H](O)C(=O)NCCC(=O)NCCSC(=O)CC(=O)[O-].[H+]>>CC/C=C\C/C=C\C/C=C\C/C=C\C/C=C\CCCCCC(=O)CC(=O)SCCNC(=O)CCNC(=O)[C@H](O)C(C)(C)COP(=O)([O-])OP(=O)([O-])OC[C@H]1O[C@@H](N2C=NC3=C2N=CN=C3N)[C@H](O)[C@@H]1OP(=O)([O-])[O-].O=C=O.CC(C)(COP(=O)([O-])OP(=O)([O-])OC[C@H]1O[C@@H](N2C=NC3=C2N=CN=C3N)[C@H](O)[C@@H]1OP(=O)([O-])[O-])[C@@H](O)C(=O)NCCC(=O)NCCS
Status: approved, chemically balanced.
Specific form of: a long-chain fatty acyl-CoA + malonyl-CoA + H(+) = a long-chain 3-oxo-fatty acyl-CoA + CO2 + CoA (RHEA:87635)

Enzymes curated in Swiss-Prot (3 proteins, 3 organisms):
- Homo sapiens (Human): ELOVL2, Very long chain fatty acid elongase 2 (Q9NXB9; physiological direction left-to-right; experimental; PMID:11734209, PMID:12371743)
- Mus musculus (Mouse): Elovl2, Very long chain fatty acid elongase 2 (Q9JLJ4; physiological direction left-to-right; experimental; PMID:12371743, PMID:21106902)
- Rattus norvegicus (Rat): Elovl2, Very long chain fatty acid elongase 2 (D4A612; physiological direction left-to-right; experimental; PMID:22216341, PMID:23873268)

Literature: PMID:12371743
